Organism: Escherichia coli K-12 MG1655
Source: RegulonDB 14.5
Location: 3793987-3798207, forward strand
Promoter sequences: the transcription start is the capital letter

Genes in order:
1. rfaD (b3619): ADP-L-glycero-D-mannoheptose 6-epimerase
2. waaF (b3620): ADP-heptose—LPS heptosyltransferase 2
3. waaC (b3621): ADP-heptose:LPS heptosyltransferase 1
4. waaL (b3622): O-antigen ligase

Transcription units:
- rfaD, waaF, waaC, waaL, from promoter rfaDp1 (sigma70), start -48 from rfaD, sequence atccttgcacctctatgtaaagggctgaagggattcggatgtgatggtatgattacagacAttcgtgtctgagattgtctc. Weak evidence, PMID 1624462, 8157607, 33329496.
- rfaD, waaF, waaC, waaL, from promoter rfaDp2, start -91 from rfaD, sequence atgaaggactagctaaaacccaaactagtttgttgcaattagcatccttgcacctctatgTaaagggctgaagggattcgg. Weak evidence, PMID 1624462, 8157607, 33329496.
- rfaD, waaF, waaC, waaL, from promoter rfaDp4 (sigma24), start -17 from rfaD, sequence gattcggatgtgatggtatgattacagacattcgtgtctgagattgtctctgactccataAttcgaaggttacagttatga. Weak evidence, PMID 1624462, 8157607, 33329496.
- rfaD, waaF, waaC, waaL, from promoter rfaDp3 (sigma32), start -122 from rfaD, sequence gcactattcacatgcaaaaccaacatccgccatgaaggactagctaaaacccaaactagtTtgttgcaattagcatccttg. Weak evidence, PMID 1624462, 33329496.

Operon: rfaDFCL
